Muscarine
Homo sapiens, Comparative Toxicogenomics Database, MeSH D009116

Interactions in context:
- Muscarine results in increased metabolism of and results in increased secretion of ACHE protein (PMID 23047022)
